MNXR158088: Transport of Bile Acid, Ursodeoxycholate, Active Transport

Reaction: H(+) (MNXM1) [side 1] + ADP (MNXM40333) [side 1] + ursodeoxycholate (MNXM728837) [side 2] + phosphate (MNXM9) [side 1] = ATP (MNXM3) [side 1] + ursodeoxycholate (MNXM728837) [side 1] + H2O (WATER) [side 1]
Mass and charge balanced. Transport between compartments.
Compounds:
- H(+) (MNXM1; mnx:PROTON), H, charge 1, SMILES [H+]
- ADP (MNXM40333; chebi:456216), C10H12N5O10P2, charge -3, SMILES NC1=NC=NC2=C1N=CN2[C@@H]1O[C@H](COP(=O)([O-])OP(=O)([O-])[O-])[C@@H](O)[C@H]1O
- ursodeoxycholate (MNXM728837; chebi:78604), C24H39O4, charge -1, SMILES C[C@H](CCC(=O)[O-])[C@H]1CC[C@H]2[C@@H]3[C@@H](O)C[C@@H]4C[C@H](O)CC[C@]4(C)[C@H]3CC[C@]12C
- phosphate (MNXM9; chebi:43474), HO4P, charge -2, SMILES [H]OP(=O)([O-])[O-]
- ATP (MNXM3; chebi:30616), C10H12N5O13P3, charge -4, SMILES NC1=NC=NC2=C1N=CN2[C@@H]1O[C@H](COP(=O)([O-])OP(=O)([O-])OP(=O)([O-])[O-])[C@@H](O)[C@H]1O
- H2O (WATER; mnx:WATER), H2O, charge 0, SMILES [H]O[H]

The same reaction in each source database:
- BiGG HC02194te (Transport of Bile Acid, Ursodeoxycholate, Active Transport): ADP C10H12N5O10P2 [cytosol] + H+ [cytosol] + Phosphate [cytosol] + Ursodeoxycholate [extracellular] = ATP C10H12N5O13P3 [cytosol] + H2O H2O [cytosol] + Ursodeoxycholate [cytosol]
- VMH HC02194te: Water [cytosol] + ATP [cytosol] + Ursodiol [cytosol] => h [cytosol] + ADP [cytosol] + hydrogenphosphate [cytosol] + Ursodiol [extracellular]
